Relations between molecules in a Homo sapiens pathway from INOH.
The pairs below are inferred automatically from reactions and complexes. Any citations are for those, not for the pair itself. Where INOH names a whole class, such as kinases, every member is listed, tested or not.

S-Adenosyl-L-methionine is consumed under control of NNMT.
water is consumed under control of BST1 [PMID 8527488, 10331643, 11866528, 16690024, 22822066]; CD38 [PMID 8253715, 8394137, 8527488, 10331643, 11866528, 16690024 and 1 more]; ENPP1, ENPP2, ENPP3, MTMR1, MTMR2, MTMR6.
ATP is consumed under control of NADK.
Each of nicotinic acid D-ribonucleotide, NMN zwitterion is consumed under control of NT5C, NT5C1B, NT5C2, NT5C3A, NT5E, NT5M.
NAD(+) is consumed under control of BST1, CD38, ENPP1, ENPP2, ENPP3, NADK.
Each of quinolinic acid, 5-O-phosphono-alpha-D-ribofuranosyl diphosphate is consumed under control of QPRT.
nicotinamide is consumed under control of NNMT [PMID 1711890, 8182091, 8575745, 17641676, 24717514].
NADP(+) is consumed under control of BST1, CD38, MTMR1, MTMR2, MTMR6.
L-glutamine is consumed under control of NADSYN1.
deamido-NAD(+) is consumed under control of NADSYN1 [PMID 12547821].
S-Adenosyl-L-methionine is used to produce 1-methylnicotinamide, S-Adenosyl-L-homocysteine.
water is used to produce ADP-D-ribose, ADP-D-ribose 2'-phosphate, NAD(+), NMN zwitterion, Orthophosphate; adenosine 5'-monophosphate [PMID 8955160, 9676430]; nicotinamide [PMID 8382685, 8394137, 8527488, 10331643, 11866528, 16690024 and 2 more].
ATP is used to produce ADP, NADP(+).
nicotinic acid D-ribonucleotide is used to produce D-ribosylnicotinic acid.
NAD(+) is used to produce ADP, ADP-D-ribose, NADP(+), NMN zwitterion, adenosine 5'-monophosphate, nicotinamide.
NMN zwitterion is used to produce N-ribosylnicotinamide.
Each of quinolinic acid, 5-O-phosphono-alpha-D-ribofuranosyl diphosphate is used to produce nicotinic acid D-ribonucleotide.
nicotinamide is used to produce S-Adenosyl-L-homocysteine; 1-methylnicotinamide [PMID 1711890, 8182091, 8575745, 17641676, 24717514].
NADP(+) is used to produce ADP-D-ribose 2'-phosphate, NAD(+), Orthophosphate, nicotinamide.
L-glutamine is used to produce L-glutamic acid; adenosine 5'-monophosphate [PMID 911815, 1874447, 1998498, 2176490, 2564390, 2785919 and 25 more].
deamido-NAD(+) is used to produce L-glutamic acid; adenosine 5'-monophosphate [PMID 11579996, 11946484].
BST1 controls production of ADP-D-ribose, ADP-D-ribose 2'-phosphate; nicotinamide [PMID 8527488, 10331643, 11866528, 16690024, 22822066].
CD38 controls production of ADP-D-ribose, ADP-D-ribose 2'-phosphate; nicotinamide [PMID 8253715, 8394137, 8527488, 10331643, 11866528, 16690024 and 1 more].
ENPP1 controls production of adenosine 5'-monophosphate [PMID 1315502]; NMN zwitterion.
Each of ENPP2, ENPP3 controls production of NMN zwitterion, adenosine 5'-monophosphate.
Each of MTMR1, MTMR2, MTMR6 controls production of NAD(+), Orthophosphate.
NADK controls production of ADP, NADP(+).
NADSYN1 controls production of L-glutamic acid, adenosine 5'-monophosphate.
NNMT controls production of S-Adenosyl-L-homocysteine; 1-methylnicotinamide [PMID 1711890, 8182091, 8575745, 17641676, 24717514].
Each of NT5C, NT5C1B, NT5C2, NT5C3A, NT5M controls production of D-ribosylnicotinic acid, N-ribosylnicotinamide.
NT5E controls production of N-ribosylnicotinamide [PMID 1637327, 2129526, 21933152]; D-ribosylnicotinic acid.
QPRT controls production of nicotinic acid D-ribonucleotide [PMID 9473669].
S-Adenosyl-L-methionine reacts with nicotinamide.
water reacts with NAD(+), NADP(+).
ATP reacts with NAD(+).
quinolinic acid reacts with 5-O-phosphono-alpha-D-ribofuranosyl diphosphate.
L-glutamine reacts with deamido-NAD(+).

Genes (18): BST1, CD38, ENPP1, ENPP2, ENPP3, MTMR1, MTMR2, MTMR6, NADK, NADSYN1, NNMT, NT5C, NT5C1B, NT5C2, NT5C3A, NT5E, NT5M, QPRT
Small molecules (22): 1-methylnicotinamide; 5-O-phosphono-alpha-D-ribofuranosyl diphosphate; ADP; ADP-D-ribose; ADP-D-ribose 2'-phosphate; ATP; D-ribosylnicotinic acid; L-glutamic acid; L-glutamine; N-ribosylnicotinamide; NAD(+); NADP(+); NMN zwitterion; Orthophosphate; S-Adenosyl-L-homocysteine; S-Adenosyl-L-methionine; adenosine 5'-monophosphate; deamido-NAD(+); nicotinamide; nicotinic acid D-ribonucleotide; quinolinic acid; water

Pathway: Nicotinate and Nicotinamide metabolism ( Nicotinate and Nicotinamide metabolism )